Reaction class: S1a-S3x:*-S3x:C1c-C1y; S2a-S3x:C5a+*-*+S3x:C1b-C1x
KEGG reaction class RC00627 (atom-type changes at the reaction centre, the different atoms and the matched atoms)

[Substrate-product pairs]
  [Dihydrolipoyllysine-residue succinyltransferase] S-glutaryldihydrolipoyllysine / Enzyme N6-(lipoyl)lysine
  Enzyme N6-(lipoyl)lysine / [Dihydrolipoyllysine-residue (2-methylpropanoyl)transferase] S-(3-methylbutanoyl)dihydrolipoyllysine
  Enzyme N6-(lipoyl)lysine / [Dihydrolipoyllysine-residue (2-methylpropanoyl)transferase] S-(2-methylpropanoyl)dihydrolipoyllysine
  Enzyme N6-(lipoyl)lysine / [Dihydrolipoyllysine-residue (2-methylpropanoyl)transferase] S-(2-methylbutanoyl)dihydrolipoyllysine
  Enzyme N6-(lipoyl)lysine / [Dihydrolipoyllysine-residue succinyltransferase] S-succinyldihydrolipoyllysine
  Enzyme N6-(lipoyl)lysine / [Dihydrolipoyllysine-residue acetyltransferase] S-acetyldihydrolipoyllysine
  Enzyme N6-(lipoyl)lysine / Enzyme N6-(S-propyldihydrolipoyl)lysine

[Reactions]
  Pyruvate + Enzyme N6-(lipoyl)lysine <=> [Dihydrolipoyllysine-residue acetyltransferase] S-acetyldihydrolipoyllysine + CO2 (R01699)
  2-Oxoglutarate + Enzyme N6-(lipoyl)lysine <=> [Dihydrolipoyllysine-residue succinyltransferase] S-succinyldihydrolipoyllysine + CO2 (R01700)
  3-Methyl-2-oxobutanoic acid + Enzyme N6-(lipoyl)lysine <=> [Dihydrolipoyllysine-residue (2-methylpropanoyl)transferase] S-(2-methylpropanoyl)dihydrolipoyllysine + CO2 (R01701)
  4-Methyl-2-oxopentanoate + Enzyme N6-(lipoyl)lysine <=> [Dihydrolipoyllysine-residue (2-methylpropanoyl)transferase] S-(3-methylbutanoyl)dihydrolipoyllysine + CO2 (R01702)
  2-Oxoadipate + Enzyme N6-(lipoyl)lysine <=> [Dihydrolipoyllysine-residue succinyltransferase] S-glutaryldihydrolipoyllysine + CO2 (R01940)
  2-(alpha-Hydroxyethyl)thiamine diphosphate + Enzyme N6-(lipoyl)lysine <=> [Dihydrolipoyllysine-residue acetyltransferase] S-acetyldihydrolipoyllysine + Thiamin diphosphate (R03270)
  3-Carboxy-1-hydroxypropyl-ThPP + Enzyme N6-(lipoyl)lysine <=> [Dihydrolipoyllysine-residue succinyltransferase] S-succinyldihydrolipoyllysine + Thiamin diphosphate (R03316)
  (S)-3-Methyl-2-oxopentanoic acid + Enzyme N6-(lipoyl)lysine <=> [Dihydrolipoyllysine-residue (2-methylpropanoyl)transferase] S-(2-methylbutanoyl)dihydrolipoyllysine + CO2 (R04225)
  2-Methyl-1-hydroxypropyl-ThPP + Enzyme N6-(lipoyl)lysine <=> [Dihydrolipoyllysine-residue (2-methylpropanoyl)transferase] S-(2-methylpropanoyl)dihydrolipoyllysine + Thiamin diphosphate (R07600)
  3-Methyl-1-hydroxybutyl-ThPP + Enzyme N6-(lipoyl)lysine <=> [Dihydrolipoyllysine-residue (2-methylpropanoyl)transferase] S-(3-methylbutanoyl)dihydrolipoyllysine + Thiamin diphosphate (R07602)
  2-Methyl-1-hydroxybutyl-ThPP + Enzyme N6-(lipoyl)lysine <=> [Dihydrolipoyllysine-residue (2-methylpropanoyl)transferase] S-(2-methylbutanoyl)dihydrolipoyllysine + Thiamin diphosphate (R07604)
  2-(alpha-Hydroxypropyl)thiamine diphosphate + Enzyme N6-(lipoyl)lysine <=> Enzyme N6-(S-propyldihydrolipoyl)lysine + Thiamin diphosphate (R10997)
  4-Carboxy-1-hydroxybutyryl-ThPP + Enzyme N6-(lipoyl)lysine <=> [Dihydrolipoyllysine-residue succinyltransferase] S-glutaryldihydrolipoyllysine + Thiamin diphosphate (R13167)

[Pathways]
  Glycolysis / Gluconeogenesis (rn00010)
  Citrate cycle (TCA cycle) (rn00020)
  Valine, leucine and isoleucine degradation (rn00280)
  Lysine degradation (rn00310)
  Pyruvate metabolism (rn00620)
  Propanoate metabolism (rn00640)
  Lipoic acid metabolism (rn00785)

[Orthologs]
  pyruvate dehydrogenase E1 component subunit alpha [EC:1.2.4.1] (K00161)
  pyruvate dehydrogenase E1 component subunit beta [EC:1.2.4.1] (K00162)
  pyruvate dehydrogenase E1 component [EC:1.2.4.1] (K00163)
  2-oxoglutarate dehydrogenase E1 component [EC:1.2.4.2] (K00164)
  2-oxoisovalerate dehydrogenase E1 component subunit alpha [EC:1.2.4.4] (K00166)
  2-oxoisovalerate dehydrogenase E1 component subunit beta [EC:1.2.4.4] (K00167)
  multifunctional 2-oxoglutarate metabolism enzyme [EC:2.2.1.5 4.1.1.71 1.2.4.2 2.3.1.61] (K01616)
  2-oxoisovalerate dehydrogenase E1 component [EC:1.2.4.4] (K11381)
  2-oxoadipate dehydrogenase E1 component [EC:1.2.4.-] (K15791)
